(R)-pantothenate biosynthesis in Shewanella baltica (strain OS185)

Class: Cofactor biosynthesis

Sub-pathway: (R)-pantothenate from (R)-pantoate and beta-alanine
Step 1 of 1: Pantothenate synthetase, gene panC (Shew185_0844), UniProt A6WJK9, EC 6.3.2.1
  (R)-pantoate + beta-alanine + ATP = (R)-pantothenate + AMP + diphosphate + H(+) [RHEA:10912]
  Location: Cytoplasm
  Evidence for the pathway: by sequence model
